Studies have verified that MSCs mitigate oxidative harm by elevating the levels of SOD and CAT, thereby diminishing the levels of ROS within cells
Mesenchymal stem cells and derived extracellular vesicles in major respiratory diseases: from multifaceted molecular mechanisms to clinical perspectives. Ang Li, et al. Front Cell Dev Biol. 2026 Jun 01;14(NA). PMC13265525, F2

Studies have verified that MSCs mitigate oxidative harm by elevating the levels of SOD and CAT, thereby diminishing the levels of ROS within cells. MSCs are capable of increasing lung cell survival rates and aiding in healthy lung growth by obstructing apoptotic signaling routes like p53 and Bax pathways. By delivering miR-121-5p into lung cells, MSCs enhance its binding to SKP2, leading to a decrease in Nr2f2 ubiquitination and consequently mitigating lung damage caused by high oxygen. Transplanting mesenchymal stem cells through the HIF-1-TLR9 pathway enhances both their survival and angiogenic potential. Likewise, MSCs mitigate hyperoxia-induced multi-organ damage via the JAK/STAT pathway. Extracellular vesicles derived from adipose tissue MSCs mitigate hyperoxia-induced lung injury in neonatal rats by inhibiting the NF-κB signaling pathway. Studies have also shown that extracellular vesicles from bone marrow stromal cells with miR-34c-5p can mitigate lung damage and inflammation due to bronchopulmonary dysplasia by targeting OTUD3 to facilitate PTEN degradation

Automatic matches of the figure's words to Homo sapiens gene names (unchecked): CAT, BAX, MSC, TLR9, SKP2, NR2F2, OTUD3, PTEN
